Pathway figure: Cubozoan genome illuminates functional diversification of opsins and photoreceptor evolution
Paper: Cubozoan genome illuminates functional diversification of opsins and photoreceptor evolution. Michaela Liegertová, et al. Sci Rep. 2015;5:11885. PMC5155618, F8

Caption: Our data and data from other studies show that Cnidarian intron-less opsins might have been derived from an ancient eumetazoan ciliary-like opsin containing introns by retro-transposition. Once anchored in the genome the ancient cnidopsin gene underwent several rounds of duplication, diversification and sensitivity tuning. Individual opsins were thus accommodated for distinct functions in diverse tissue photoreceptors - ocular, extraocular and larval. These opsins differ in stage- or tissue-expression, primary structure and also in subsequent cellular signaling – either via Gs-cAMP pathway or other G-protein pathways. For further information see Discussion.
